Candidate Homo sapiens genes, from OCR of the figure and alias matching: MTG1, PTPN5, MOCS1, MUC7, MCOLN1, MOCS3

Caption: The Moco biosynthetic pathway. The two yellow-highlighted rings comprise the pterin structure, while the cyan ring is the adjoining pyran ring
Paper: Advancing Our Understanding of Pyranopterin-Dithiolene Contributions to Moco Enzyme Catalysis. Sharon J. Nieter Burgmayer, et al. Molecules. 2023 Nov;28(22). PMC10673323, F1
Pathway figure: Moco biosynthetic pathway
